Curated chemical-gene interactions, Comparative Toxicogenomics Database
Organism: Rattus norvegicus

The compound results in increased expression of mRNA:
- Pla2g2a, Pla2g4a (PMID 24835565)

Effects on cell and tissue processes:
- the compound metabolite results in increased DNA modification, in Mouth (PMID 26808005)
- the compound metabolite results in increased DNA modification, in Esophagus, Mucous Membrane (PMID 26808005)
- the compound metabolite results in increased DNA modification, in Liver (PMID 26808005)
- the compound metabolite results in increased DNA modification, in Nasopharynx, Respiratory Mucosa (PMID 26808005)
- the compound metabolite results in increased DNA modification, in Nasopharynx, Olfactory Mucosa (PMID 26808005)
- the compound metabolite results in increased DNA modification, in Lung, Respiratory Mucosa (PMID 26808005)
- the compound metabolite results in increased DNA modification, in Hepatocytes, Cells, Cultured (PMID 26808005)
- the compound results in increased positive regulation of phospholipase A2 activity, in Lung (PMID 24835565)
- [the compound results in increased positive regulation of phospholipase A2 activity] which results in decreased abundance of Phosphatidic Acids, in Lung (PMID 24835565)
- [the compound results in increased positive regulation of phospholipase A2 activity] which results in decreased abundance of Phosphatidylcholines, in Lung (PMID 24835565)
- [the compound results in increased positive regulation of phospholipase A2 activity] which results in decreased abundance of Phosphatidylethanolamines, in Lung (PMID 24835565)
- [the compound results in increased positive regulation of phospholipase A2 activity] which results in decreased abundance of Phosphatidylglycerols, in Lung (PMID 24835565)
- [the compound results in increased positive regulation of phospholipase A2 activity] which results in decreased abundance of Phosphatidylinositols, in Lung (PMID 24835565)
- [the compound results in increased positive regulation of phospholipase A2 activity] which results in decreased abundance of Phosphatidylserines, in Lung (PMID 24835565)
- [the compound results in increased positive regulation of phospholipase A2 activity] which results in increased abundance of Lysophosphatidylcholines, in Lung (PMID 24835565)

Compound: N'-nitrosonornicotine (MeSH C008655)
